Receptor: CERS6
Organism: Homo sapiens
Protein name: Ceramide synthase 6

Ligands in cell-cell communication lists:
AGTR1 (Type-1 angiotensin II receptor): listed by Cellinker (via LIANA)
OPRL1 (Nociceptin receptor): listed by Cellinker (via LIANA)